Relations of Homo sapiens GCAT in PathBank, through Pathway Commons
The pairs below are inferred automatically from reactions and complexes. Any citations are for those, not for the pair itself.

GCAT catalyses a step that follows the step catalysed by ACAA2 [PMID 3536927, 4721607, 7649996, 7775433, 7923814, 8241273 and 13 more]; ACAT1 [PMID 676035, 3536927, 5725512, 10712613, 17371050, 20167786 and 1 more]; ACAT2 [PMID 15733928]; ACSS1 [PMID 4326157, 10712613, 11150295]; ACSS2 [PMID 10843999]; ALDH6A1 [PMID 1527093, 6418146, 10712613, 10947204]; DLAT; HADHA [PMID 3536927, 10712613, 19737925]; HADHB [PMID 3536927, 7649996, 7775433, 7923814, 9469587, 9568246 and 11 more]; HMGCL [PMID 8027038, 10712613, 11129331]; PDHA1 [PMID 10712613, 12372595, 16436377]; PDHB [PMID 10712613, 12372595, 16436377].
GCAT catalyses a step that precedes the step catalysed by ACAA2 [PMID 2263504, 3536927, 4721607, 7649996, 7775433, 7923814 and 14 more]; ACADSB; ACAT1 [PMID 676035, 2263504, 3536927, 5725512, 10712613, 17371050 and 2 more]; ACAT2 [PMID 15733928]; ACSM1 [PMID 2263504, 3297476, 10434065, 10712613, 11470804]; ACSM2B; ACSS1 [PMID 2263504, 4326157, 10712613, 11150295]; ACSS2 [PMID 10843999]; ACSS3; ALDH6A1 [PMID 1527093, 2263504, 6418146, 10712613, 10947204]; BCKDHA [PMID 1429740, 2263504, 2365818, 2914958, 3718468, 9621512 and 1 more]; BCKDHB [PMID 1429740, 2263504, 2365818, 2699399, 2914958, 3718468 and 3 more]; DBT [PMID 1429740, 2263504, 2365818, 2914958, 3718468, 9621512 and 1 more]; DHTKD1 [PMID 23141293]; DLAT; DLST [PMID 1542694, 2263504, 10712613]; HADHA; HADHB [PMID 2263504, 7639525, 7649996, 7775433, 7923814, 9469587 and 11 more]; PDHA1 [PMID 2263504, 10712613, 12372595, 16436377]; PDHB [PMID 2263504, 10712613, 12372595, 16436377]; SUCLG1 [PMID 2263504, 9765291, 10712613, 13783048]; SUCLG2 [PMID 2263504, 9765291, 10712613, 13783048].